microRNA 191
KEGG ortholog K17185
Symbol: MIR191

Functional classification
KEGG Orthology (KO) > Brite Hierarchies > Protein families: signaling and cellular processes > Exosome
KEGG Orthology (KO) > Brite Hierarchies > RNA family > Non-coding RNAs
Exosome > Exosomal RNA > Exosomal RNA of lung cancer cells
Non-coding RNAs > Small non-coding RNA > Micro RNA

Genes in model organisms
Homo sapiens (human): MIR191
Mus musculus (house mouse): Mir191
Rattus norvegicus (rat): Mir191

References
He Y et al. Hypomethylation of the hsa-miR-191 locus causes high expression of hsa-mir-191 and promotes the epithelial-to-mesenchymal transition in hepatocellular carcinoma. Neoplasia 13:841-53 (2011) PMID:21969817
